Organism: Caenorhabditis elegans

Components:
sti-1 (Stress-induced-phosphoprotein 1, UniProt O16259)
hsp-90 (Heat shock protein 90, UniProt Q18688), 2 copies

Evidence: physical interaction evidence used in manual assertion (ECO:0000353); intact:EBI-6514284
References: PMID 20880838

Complex: Hsp90-sti-1 chaperone complex
Complex Portal accession: CPX-4003
Also called: daf-21-sti-1 chaperone complex

A chaperone complex that may be required for the proper folding, maturation and stabilization of target proteins. As in yeast (but not in human), the complex in C.elegans exhibits little ATP hydrolysis activity due to the binding of sti-1 to daf-21/Hsp90, which inhibits the ATPase of daf-21/Hsp90.

Properties: sti-1 binds to the open conformation of Hsp90/daf-21. Binding of sti-1 to Hsp90/daf-21 blocks the ATP binding site on Hsp90/daf-21. sti-1 competes with co-chaperones cdc-37 (O02108) and p23/daf-41 (Q23280) for binding to Hsp90/daf-21.

Gene Ontology: protein folding chaperone (GO:0044183); protein maturation (GO:0051604); chaperone complex (GO:0101031)